HMGN2P13 (Homo sapiens): relations recorded in Comparative Toxicogenomics Database

HMGN2P13 is affected by cadmium dichloride [PMID 26472689].